MAPK8
Type: protein
Organism: Homo sapiens
Identifier: P45983
Protein name: Mitogen-activated protein kinase 8

Curated causal relations that act on it:
ELP1 (Elongator complex protein 1) up-regulates MAPK8 (indirect).
  Evidence (PMID 12058026; Homo sapiens): Ikap efficiently and specifically enhanced jnk activation induced by ectopic expression of mekk1 and ask1, upstream activators of jnk

FGF2 (Fibroblast growth factor 2) up-regulates MAPK8 (indirect).
  Evidence (PMID 20974802; Homo sapiens): We show that several proline-directed mitogen-activated protein kinases (mapks), such as p38, erk1/2, and jnk1 are sufficient and required for the phosphorylation of ppps/tp motifs of lrp6. External stimuli, which control the activity of mapks, such as phorbol esters and fibroblast growth factor 2 (fgf2) control the choice of the lrp6-ppps/tp kinase and regulate the amplitude of lrp6 phosphorylation and wnt/beta-catenin-dependent transcription

FLNA (Filamin-A) up-regulates the activity of MAPK8 (indirect).
  Evidence (PMID 18667433; Homo sapiens): Additionally, the association of Ror2 with the actin-binding protein filamin A is required for Wnt5a-induced JNK activation and polarized cell migration.

MAP3K11 (Mitogen-activated protein kinase kinase kinase 11) up-regulates MAPK8 (indirect).
  Evidence (PMID 9003778; Homo sapiens): The kinase-inactive mlk-3 failed to activate sapk, demonstraiting that mlk-3 catalytic activity is necessary for the induction of the sapk pathway.

MAP4K1 (Mitogen-activated protein kinase kinase kinase kinase 1) up-regulates MAPK8 (indirect).
  Evidence (PMID 8824585; Homo sapiens): These results demonstrated that the observed jnk1 activation was from hpk1 and not from other hpkl-associated kinases or from cross-reactive kinases precipitated by anti-hpk1 antibody.

RAC1 (Ras-related C3 botulinum toxin substrate 1) up-regulates the activity of MAPK8 (indirect).
  Evidence (PMID 23151663; Homo sapiens): Planar cell polarity (pcp) signalling triggers activation of the small gtpases rhoa and rac1, which in turn activate rho kinase (rock) and jun-n-terminal kinase (jnk), respectively, leading to actin polymerization and microtubule stabilization.

TNFRSF17 (Tumor necrosis factor receptor superfamily member 17) up-regulates MAPK8 (indirect).
  Evidence (PMID 10903733; Homo sapiens): Overexpression of bcma activates jnk

TRIM27 (Zinc finger protein RFP) up-regulates MAPK8 (indirect).
  Evidence (PMID 12807881; Homo sapiens, kidney): Rfp expression in hek 293 cells activated jnk1

GRIPAP1 (GRIP1-associated protein 1) up-regulates the activity of MAPK8 by binding.
  Evidence (PMID 17761173; Homo sapiens, HEK-293T cell, brain): To examine whether GRASP‐1 interacts with MEKK1 and JNK1 in neurons, co‐immunoprecipitation experiments were performed with detergent‐solubilized extracts from cultured cortical neurons. Both antiJNK1 and anti‐MEKK1 antibodies immunoprecipitated GRASP‐1 from neuronal lysates. These results suggest that GRASP‐1 interacts with MEKK1 and JNK1 in neurons. GRASP-1 potently activates JNK pathway signaling, with no effect on ERK signaling. Such JNK pathway activating activity requires binding of GRASP-1 to both JNK and the upstream JNK pathway activator MEKK-1.

MAPK8IP2 (C-Jun-amino-terminal kinase-interacting protein 2) up-regulates MAPK8 by binding.
  Evidence (PMID 10490659; Homo sapiens; These data demonstrated that JIP2 increases JNK activation by the MLK signaling pathway): These experiments demonstrated that 10 different jnk isoforms bound to both jip proteins.

MAPK8IP3 (C-Jun-amino-terminal kinase-interacting protein 3) up-regulates MAPK8 by binding.
  Evidence (PMID 15767678; Homo sapiens): The c-jun nh2-terminal kinase (jnk)-interacting protein (jip) group of scaffold proteins (jip1, jip2, and jip3) can interact with components of the jnk signaling pathway and potently activate jnk.

RAC1 (Ras-related C3 botulinum toxin substrate 1) up-regulates MAPK8 by binding.
  Evidence (PMID 17251915; Homo sapiens): The mechanism by which pak1 induced cancer growth might involve activation of jnk in the non-canonical wnt pathway, frizzled uses galfaq or galfai and gbetagamma dimers to activate phospholipase c (plc), resulting in protein kinase c (pkc) activation and calcium mobilization that regulates the transcription factor nfat, and frizzled also signals through the small gtpases rho and rac to c-jun n-terminal kinase (jnk), which activates the ap1 transcription factor.

RAC1 (Ras-related C3 botulinum toxin substrate 1) up-regulates the activity of MAPK8 by binding.
  Evidence (PMID 22252525; Homo sapiens): The mechanism by which pak1 induced cancer growth might involve activation of jnk in the non-canonical wnt pathway, frizzled uses galfaq or galfai and gbetagamma dimers to activate phospholipase c (plc), resulting in protein kinase c (pkc) activation and calcium mobilization that regulates the transcription factor nfat, and frizzled also signals through the small gtpases rho and rac to c-jun n-terminal kinase (jnk), which activates the ap1 transcription factor.

RHOA (Transforming protein RhoA) up-regulates the activity of MAPK8 by binding.
  Evidence (PMID 8824197; Homo sapiens): We found that in the human kidney epithelial cell line, 293T, Cdc42 and all Rho proteins, RhoA, RhoB, and RhoC, but not Rac or Ras can induce activation of JNK.

RND1 (Rho-related GTP-binding protein Rho6) up-regulates MAPK8 by binding.
  Evidence (PMID 17251915; Homo sapiens): In the non-canonical wnt pathway, frizzled uses galfaq or galfai and gbetagamma dimers to activate phospholipase c (plc), resulting in protein kinase c (pkc) activation and calcium mobilization that regulates the transcription factor nfat, and frizzled also signals through the small gtpases rho and rac to c-jun n-terminal kinase (jnk), which activates the ap1 transcription factor

ROR2 (Tyrosine-protein kinase transmembrane receptor ROR2) up-regulates MAPK8 by binding.
  Evidence (PMID 18667433; Homo sapiens): Wnt5a stimulation induces activation of the c-jun n-terminal kinase jnk at the wound edge in a ror2-dependent manner, and inhibiting jnk activity abrogates wnt5a-induced lamellipodia formation and mtoc reorientation

SH3RF1 (E3 ubiquitin-protein ligase SH3RF1) up-regulates MAPK8 by binding.
  Evidence (PMID 9482736; Homo sapiens): Posh activates jnk1 in cos-1 cells.

(-)-anisomycin (chemical) up-regulates MAPK8 by chemical activation.
  Evidence (Other; Homo sapiens; CellSignaling)

chelerythrine (chemical) up-regulates MAPK8 by chemical activation.
  Evidence (Other; Homo sapiens; CellSignaling)

IL1R1 (Interleukin-1 receptor type 1) up-regulates the activity of MAPK8 by phosphorylation.
  Evidence (PMID 9625767; Homo sapiens, macrophage): Il-1 binding to its receptor triggers a cascade of signaling events, including activation of the stress-activated mitogen-activated protein (map) kinases, c-jun nh2-terminal kinase (jnk) and p38 map kinase, as well as transcription factor nuclear factor kappab (nf-kappab

MAP2K4 (Dual specificity mitogen-activated protein kinase kinase 4) up-regulates the activity of MAPK8 by phosphorylation at Tyr185 (TSFMMTPyVVTRYYR), Thr183 (AGTSFMMtPYVVTRY).
  Evidence (PMID 11062067; in vitro): Stress-activated protein kinase 1 (SAPK1), also called c-Jun N-terminal kinase (JNK), becomes activated in vivo in response to pro-inflammatory cytokines or cellular stresses. Its full activation requires the phosphorylation of a threonine and a tyrosine residue in a Thr-Pro-Tyr motif, which can be catalysed by the protein kinases mitogen-activated protein kinase kinase (MKK)4 and MKK7. Here we report that MKK4 shows a striking preference for the tyrosine residue (Tyr-185), and MKK7 a striking preference for the threonine residue (Thr-183) in three SAPK1/JNK1 isoforms tested (JNK1 alpha 1, JNK2 alpha 2 and JNK3 alpha 1).
  Evidence (PMID 9724739; Homo sapiens, HEK-293 cell): MKK4/7, in turn, phosphorylates JNK on residues 183 and 185 (17 –20). Activated JNK phosphorylates its substrates, c-Jun, ATF2, ELK1, and p53

MAP2K7 (Dual specificity mitogen-activated protein kinase kinase 7) up-regulates MAPK8 by phosphorylation at Tyr185 (TSFMMTPyVVTRYYR), Thr183 (AGTSFMMtPYVVTRY).
  Evidence (PMID 9312068; Homo sapiens): Jnk is activated by jnk-activating kinase 1 (jnkk1), a dual specificity protein kinase that phosphorylates jnk on threonine 183 and tyrosine 185 residues.
  Evidence (PMID 11062067; Homo sapiens): Jnk full activation requires the phosphorylation of a threonine and a tyrosine residue in a thr-pro-tyr motif, which can be catalysed by the protein kinases mitogen-activated protein kinase kinase (mkk)4 and mkk7. Mkk7 shows a striking preference for the threonine residue (thr-183).

PBK (Lymphokine-activated killer T-cell-originated protein kinase) up-regulates the activity of MAPK8 by phosphorylation.
  Evidence (PMID 17545598; Homo sapiens): Taken together, these findings showed that TOPK positively modulated UVB-induced JNK1 activity and played a pivotal role in JNK1-mediated cell transformation induced by H-Ras. We showed that TOPK associated with and phosphorylated JNK1 following UVB irradiation in vitro or in vivo.

PRKCD (Protein kinase C delta type) up-regulates MAPK8 by phosphorylation.
  Evidence (PMID 17183360; Homo sapiens): By contrast, after uv stimulation, rela directly induces the expression of pkcdelta, which in turn activates jnk.

ROCK1 (Rho-associated protein kinase 1) up-regulates the activity of MAPK8 by phosphorylation.
  Evidence (PMID 15068801; Homo sapiens): Instead, we found that rock activates jnk, which then phosphorylates c-jun and atf2 when bound to the c-jun promoter.

S1PR3 (Sphingosine 1-phosphate receptor 3) up-regulates the activity of MAPK8 by phosphorylation.
  Evidence (PMID 42017444; Homo sapiens, PANC-1 cell): Sphingosine-1-Phosphate Transcriptionally Upregulates MALL to Trigger Amoeboid Transition. To elucidate the downstream signaling events, we established that S1P acts through the S1PR3–JNK–JUN pathway to drive transcriptional upregulation of MALL. S1PR3 depletion significantly diminished S1P-induced JNK activation and MALL upregulation, establishing S1PR3 as the primary receptor mediating S1P effects on cancer cell motility (Figure S6H).

WDR62 (WD repeat-containing protein 62) up-regulates the activity of MAPK8 by relocalization.
  Evidence (PMID 30566428; Mus musculus): In the WT brain, the WDR62 scaffold organizes a protein complex including MEKK3, MKK4/7, and JNK1 to control NPC development during corticogenesis

HSPA1A (Heat shock 70 kDa protein 1A) down-regulates MAPK8 (indirect).
  Evidence (PMID 16172114; Homo sapiens): Hsp70 inhibited stress-induced jnk activation and jnk with sp600125 or by expression of a dominant negative mutant of jnk-blocked bax translocation as effectively as hsp70 overexpression

NR3C1 (Glucocorticoid receptor) down-regulates the activity of MAPK8 (indirect).
  Evidence (PMID 11742987; Mus musculus): GR-mediated inhibition of c-Jun N-terminal kinase (JNK) activity

RPS6KB1 (Ribosomal protein S6 kinase beta-1) down-regulates MAPK8 (indirect).
  Evidence (PMID 17181399; Homo sapiens): Finally, downregulation of p70 s6 kinase by sirna significantly enhanced the fgf-2-stimulated vegf release and phosphorylation of sapk/jnk.

MAPK8IP1 (C-Jun-amino-terminal kinase-interacting protein 1) down-regulates MAPK8 by binding.
  Evidence (PMID 10490659; Homo sapiens; JNK bound to an NH2-terminal reagion of JIP1 (residues 283 to 660).): These experiments demonstrated that 10 different jnk isoforms bound to both jip proteins.
  Evidence (PMID 15141161; Homo sapiens): The jip proteins function by aggregating components of a map kinase module (including mlk, mkk7, and jnk) and facilitate signal transmission by the protein kinase cascade. Overexpression of jip1 deactivates the jnk pathway selectively by cytoplasmic retention of jnk and thereby inhibits gene expression mediated by jnk, which occurs in the nucleus
  Evidence (PMID 9922370; Homo sapiens): The jip proteins function by aggregating components of a map kinase module (including mlk, mkk7, and jnk) and facilitate signal transmission by the protein kinase cascade. Overexpression of jip1 deactivates the jnk pathway selectively by cytoplasmic retention of jnk and thereby inhibits gene expression mediated by jnk, which occurs in the nucleus
  Evidence (PMID 18486448; Homo sapiens): The jip proteins function by aggregating components of a map kinase module (including mlk, mkk7, and jnk) and facilitate signal transmission by the protein kinase cascade. Overexpression of jip1 deactivates the jnk pathway selectively by cytoplasmic retention of jnk and thereby inhibits gene expression mediated by jnk, which occurs in the nucleus

4-(2,3-dihydro-1,4-benzodioxin-6-yl)-3-[(5-nitro-2-thiazolyl)thio]-1H-1,2,4-triazol-5-one (chemical) down-regulates MAPK8 by chemical inhibition.
  Evidence (PMID 18922779; Homo sapiens; BI-78D3 is substrate competitive.): Bi-78d3, dose-dependently inhibits the phosphorylation of jnk substrates both in vitro and in cell.

anthra[1,9-cd]pyrazol-6(2H)-one (chemical) down-regulates MAPK8 by chemical inhibition.
  Evidence (PMID 11717429; Homo sapiens): We report the identification of an anthrapyrazolone series with significant jnk1, -2, and -3 (k(i) = 0.19 microm).

DUSP1 (Dual specificity protein phosphatase 1) down-regulates MAPK8 by dephosphorylation.
  Evidence (PMID 9020184; Homo sapiens): Jnk1 phosphorylation and activation was inhibited by expression of both mkp1 and mkp2.

DUSP10 (Dual specificity protein phosphatase 10) down-regulates MAPK8 by dephosphorylation.
  Evidence (PMID 10391943; Homo sapiens): Mkp-5 directly dephosphorylates sapk/jnk and p38 in vitromkp-5 binds to p38 and sapk/jnk, but not to mapk/erk, and inactivates p38 and sapk/jnk

DUSP19 (Dual specificity protein phosphatase 19) down-regulates MAPK8 by dephosphorylation.
  Evidence (PMID 11959861; Homo sapiens): Skrp1 was highly specific for c-jun n-terminal kinase (jnk) in vitro and effectively suppressed the jnk activation in response to tumor necrosis factor alpha or thapsigargin skrp1 does not bind directly to its target jnk, but co-precipitation of skrp1 with the mapk kinase mkk7, a jnk activator, was found in vitro and in vivo.

DUSP4 (Dual specificity protein phosphatase 4) down-regulates MAPK8 by dephosphorylation.
  Evidence (PMID 9020184; Homo sapiens): Jnk1 phosphorylation and activation was inhibited by expression of both mkp1 and mkp2

DUSP6 (Dual specificity protein phosphatase 6) down-regulates the activity of MAPK8 by dephosphorylation.
  Evidence (PMID 24861519; Homo sapiens): Our data demonstrate MKP-3 has differential substrate preference in astrocytes compared to other cells types, since it preferentially dephosphorylated p-JNK over p-ERK. The main findings of our studies are (1) MKP-3 preferentially reduces p-JNK over p-ERK and p-p38 in primary astrocytes; (2) This MAPK modulation pattern in primary astrocytes significantly reduced NO and completely abolished IL-6 and TNF accumulation; and (3) These effects are specifically induced by MKP-3 since block-age of MKP-3 mRNA expression reversed its action on MAPKs and pro-inflammatory mediators in BV-2 microglia cells.